Organism: Shigella boydii serotype 18 (strain CDC 3083-94 / BS512)

Member: 4-hydroxybenzoate octaprenyltransferase, gene ubiA (SbBS512_E4557), UniProt B2TX76, EC 2.5.1.39
  all-trans-octaprenyl diphosphate + 4-hydroxybenzoate = 4-hydroxy-3-(all-trans-octaprenyl)benzoate + diphosphate [RHEA:27782]
  Cofactors: Mg(2+)
  Location: Cell inner membrane; Multi-pass membrane protein
  Function: Catalyzes the prenylation of para-hydroxybenzoate (PHB) with an all-trans polyprenyl group. Mediates the second step in the final reaction sequence of ubiquinone-8 (UQ-8) biosynthesis, which is the condensation of the polyisoprenoid side chain with PHB, generating the first membrane-bound Q intermediate 3-octaprenyl-4-hydroxybenzoate.
  Evidence for the pathway: by sequence model
Member: Chorismate pyruvate-lyase, gene ubiC (SbBS512_E4558), UniProt B2TX77, EC 4.1.3.40
  chorismate = 4-hydroxybenzoate + pyruvate [RHEA:16505]
  Location: Cytoplasm
  Evidence for the pathway: by sequence model
Member: Ubiquinone/menaquinone biosynthesis C-methyltransferase UbiE, gene ubiE (SbBS512_E4305), UniProt B2TVI4, EC 2.1.1.163, 2.1.1.201
  a 2-demethylmenaquinol + S-adenosyl-L-methionine = a menaquinol + S-adenosyl-L-homocysteine + H(+) [RHEA:42640]
  a 2-methoxy-6-(all-trans-polyprenyl)benzene-1,4-diol + S-adenosyl-L-methionine = a 5-methoxy-2-methyl-3-(all-trans-polyprenyl)benzene-1,4-diol + S-adenosyl-L-homocysteine + H(+) [RHEA:28286]
  Evidence for the pathway: by sequence model
Member: Ubiquinone biosynthesis O-methyltransferase, gene ubiG (SbBS512_E2607), UniProt B2TW20, EC 2.1.1.222, 2.1.1.64
  a 3-demethylubiquinol + S-adenosyl-L-methionine = a ubiquinol + S-adenosyl-L-homocysteine + H(+) [RHEA:44380]
  a 3-(all-trans-polyprenyl)benzene-1,2-diol + S-adenosyl-L-methionine = a 2-methoxy-6-(all-trans-polyprenyl)phenol + S-adenosyl-L-homocysteine + H(+) [RHEA:31411]
  Evidence for the pathway: by sequence model
Regulator: Probable protein kinase UbiB, gene ubiB (SbBS512_E4307), UniProt B2TVI6, EC 2.7.-.-
  Location: Cell inner membrane; Multi-pass membrane protein
  Function: Is probably a protein kinase regulator of UbiI activity which is involved in aerobic coenzyme Q (ubiquinone) biosynthesis.

Pathway: ubiquinone biosynthesis (cofactor biosynthesis) in Shigella boydii serotype 18 (strain CDC 3083-94 / BS512).
